IL2 signaling pathway (Human)
Organism: Homo sapiens
Type: Gene Ontology causal activity model
Example for guidelines: https://docs.google.com/document/d/1dZKucnM45V05MYJUkpuf3Epje6mZRxRv3-62Y5JwAHw/edit?tab=t.0#heading=h.bmsu1rgzdldd

Activities in causal order:
1. cytokine activity, enabled by IL2 [direct assay: PMID 21516110]
   input: IL2RA [PMID 16293754]
   occurs in: extracellular region [PMID 18273057]
   part of: interleukin-2-mediated signaling pathway [PMID 22844114]
   directly positively regulates (+) step 2 (IL2RA interleukin-2 receptor activity) [curator inference: PMID 16293754]
2. interleukin-2 receptor activity, enabled by IL2RA [direct assay: PMID 16293754]
   occurs in: plasma membrane [PMID 16293754]
   part of: interleukin-2-mediated signaling pathway [PMID 16293754]
   directly positively regulates (+) step 3 (IL2RB coreceptor activity) [curator inference: PMID 16293754]
3. coreceptor activity, enabled by IL2RB [direct assay: PMID 7973659]
   input: JAK1 [PMID 7973659]
   occurs in: plasma membrane [PMID 7973659]
   part of: interleukin-2-mediated signaling pathway [PMID 7973659]
   directly positively regulates (+) step 7 (JAK1 protein tyrosine kinase activity) [direct assay: PMID 7973659]; step 4 (IL2RG coreceptor activity) [curator inference: PMID 7973659]
4. coreceptor activity, enabled by IL2RG [direct assay: PMID 7568005]
   input: JAK3 [PMID 7973659]
   occurs in: plasma membrane [PMID 7973659]
   part of: interleukin-2-mediated signaling pathway [PMID 7568005]
   directly positively regulates (+) step 5 (JAK3 protein tyrosine kinase activity) [curator inference: PMID 7973659]
5. protein tyrosine kinase activity, enabled by JAK3 [mutant phenotype: PMID 18250158]
   occurs in: extrinsic component of cytoplasmic side of plasma membrane [PMID 7973659]
   part of: interleukin-2-mediated signaling pathway [PMID 7973659]
   directly positively regulates (+) step 6 (STAT5A DNA-binding transcription factor activity) [mutant phenotype: PMID 18250158]
6. DNA-binding transcription factor activity, enabled by STAT5A [author statement supported by traceable reference, direct assay: PMID 7719937, PMID 8631883]
   occurs in: nucleus [PMID 8631883]
   part of: interleukin-2-mediated signaling pathway [PMID 8631883]
7. protein tyrosine kinase activity, enabled by JAK1 [experimental: PMID 31892268]
   occurs in: extrinsic component of cytoplasmic side of plasma membrane [PMID 7973659]
   part of: interleukin-2-mediated signaling pathway [PMID 7973659]
   directly positively regulates (+) step 8 (STAT3 DNA-binding transcription factor activity) [direct assay: PMID 7568001]
8. DNA-binding transcription factor activity, enabled by STAT3 [direct assay: PMID 7568001]
   occurs in: nucleus [PMID 7568001]
   part of: interleukin-2-mediated signaling pathway [PMID 7568005]

Gene products: IL2, IL2RA, IL2RB, IL2RG, JAK1, JAK3, STAT3, STAT5A